Relations of Homo sapiens TCF12 in Comparative Toxicogenomics Database, through Pathway Commons
Pathway Commons computed the links between genes from records about chemicals. Many just mean that two genes share a chemical or a treatment in the cited papers.

TCF12 has its state changed by ABCB1 [PMID 25728017, 28903495]; ALAD [PMID 16341691, 19515364, 20510440, 28903495, 30025905, 30081045]; ALDH2 [PMID 28212632, 28903495]; AQP7 [PMID 11972053, 32406909]; AQP9 [PMID 11972053, 19341753, 32406909]; AS3MT [PMID 28537708, 32406909]; BACH1 [PMID 28903495, 36096218]; CTSL [PMID 23968587, 32406909]; GCLM [PMID 25728017, 28903495]; GSTO1 [PMID 16930657, 32406909]; GSTT1 [PMID 25728017, 28903495]; HECTD4 [PMID 28212632, 28903495]; MT2A [PMID 22005883, 28903495]; MYL2 [PMID 28212632, 28903495]; PNP [PMID 12928150, 19248796, 32406909]; SLC11A2 [PMID 25483413, 28903495]; SLC4A7 [PMID 17687451, 28903495]; SLCO1B1 [PMID 16479312, 32406909]; STIM1 [PMID 24953315, 28903495]; TRPC1 [PMID 24953315, 28903495]; VDR [PMID 19515364, 20692022, 23433214, 28903495].
TCF12 is affected by 2,3,7,8-tetrachlorodibenzodioxine [PMID 15056799]; 2-methylcholine [PMID 21179406]; Arsenic [PMID 25304211]; N(alpha)-methyl-L-tryptophan [PMID 31054353]; Resveratrol [PMID 12002526]; Selenium [PMID 19244175]; acrolein [PMID 32699268, 32845096]; aflatoxin B1 [PMID 27153756]; all-trans-retinoic acid [PMID 12875902, 20530235, 33167477]; alpha-pinene [PMID 32699268]; aristolochic acid A [PMID 33212167]; arsenite(3-) [PMID 32406909]; benzo[a]pyrene [PMID 20064835, 20106945, 21632981, 27901495]; bisphenol A [PMID 31601247]; caffeine [PMID 35688186]; calcitriol [PMID 12875902]; cisplatin [PMID 27392435]; cobalt dichloride [PMID 19320972]; copper(II) sulfate [PMID 19549813]; coumarin [PMID 35688186]; cyclosporin A [PMID 25562108]; cytarabine [PMID 21198554]; dimethylarsinous acid [PMID 16507463]; doxorubicin [PMID 29803840]; ellagic acid [PMID 12002526].
TCF12 is affected by formaldehyde [PMID 20655997, 23649840]; fulvestrant [PMID 31601247]; geraniol [PMID 27683099]; hydralazine [PMID 17183730]; hydroquinone O-beta-D-glucopyranoside [PMID 17103032]; indirubin [PMID 15056799]; irinotecan [PMID 18927307]; lead(0) [PMID 28903495]; leflunomide [PMID 28988120]; methotrexate [PMID 17400583]; methyl methanesulfonate [PMID 23649840]; methylmercury chloride [PMID 28001369]; ozone [PMID 32699268, 32845096]; paracetamol [PMID 21420995]; quercetin [PMID 21632981]; sodium arsenite [PMID 12016162, 16507463, 25493608, 28595984, 29361514, 34032870]; trichostatin A [PMID 24935251, 28542535]; valproic acid [PMID 17183730, 28001369, 28853863, 29201983]; venlafaxine hydrochloride [PMID 16341940]; volatile organic compound [PMID 32699268].
TCF12 is in a complex with G3BP1.